FAM120A couples SREBP-dependent transcription and splicing of lipogenesis enzymes (Human)
Organism: Homo sapiens
Type: Gene Ontology causal activity model

Activities in causal order:
1. protein serine/threonine kinase activity, enabled by MTOR [direct assay: PMID 12087098, PMID 29750193]
   input: RPS6KB1 [PMID 29750193]
   occurs in: lysosomal membrane [PMID 30956113]
   part of: TORC1 signaling (part of cellular response to nutrient levels) [PMID 12087098]
   directly positively regulates (+) step 2 (RPS6KB1 protein serine/threonine kinase activity) [direct assay: PMID 12087098, PMID 29750193]
2. protein serine/threonine kinase activity, enabled by RPS6KB1 [direct assay: PMID 1922062]
   input: SRPK2 [PMID 29153836]
   part of: positive regulation of mRNA splicing, via spliceosome [PMID 29153836]
   directly positively regulates (+) step 3 (SRPK2 protein serine/threonine kinase activity) [direct assay: PMID 1922062]
3. protein serine/threonine kinase activity, enabled by SRPK2 [direct assay: PMID 9472028]
   input: SRSF1 [PMID 33602301]
   occurs in: nucleus [PMID 9472028]
   part of: spliceosomal complex assembly [PMID 9472028]
   provides input for step 4 (FAM120A2P protein-macromolecule adaptor activity) [direct assay: PMID 9472028]
4. protein-macromolecule adaptor activity, enabled by FAM120A2P [direct assay: PMID 37595559]
   input: SRSF1 [PMID 37595559]
   occurs in: chromatin [PMID 37595559]
   part of: positive regulation of RNA splicing (part of positive regulation of lipid biosynthetic process) [PMID 37595559]
   directly positively regulates (+) step 5 (SRSF1 RNA binding) [direct assay: PMID 37595559]
5. RNA binding, enabled by SRSF1 [direct assay: PMID 19561594]
   occurs in: chromatin [PMID 19561594]
   part of: positive regulation of RNA splicing (part of positive regulation of lipid biosynthetic process) [PMID 19561594]

Gene products: FAM120A2P, MTOR, RPS6KB1, SRPK2, SRSF1